A KEGG ortholog group

## Reactions catalysed
  4 Porphobilinogen + H2O <=> Hydroxymethylbilane + 4 Ammonia (R00084)

## Pathways
  Porphyrin metabolism (map00860)
  Metabolic pathways (map01100)
  Biosynthesis of secondary metabolites (map01110)
  Microbial metabolism in diverse environments (map01120)
  Biosynthesis of cofactors (map01240)

## Modules
  Heme biosynthesis, plants and bacteria, glutamate => heme (M00121)
  Siroheme biosynthesis, glutamyl-tRNA => siroheme (M00846)
  Heme biosynthesis, animals and fungi, glycine => heme (M00868)
  Heme biosynthesis, bacteria, glutamyl-tRNA => coproporphyrin III => heme (M00926)

## Diseases
  Hepatic porphyria (H00202)
  Porphyria (H01763)

## Functional classification
  Enzymes > 2. Transferases > 2.5  Transferring alkyl or aryl groups, other than methyl groups > 2.5.1  Transferring alkyl or aryl groups, other than methyl groups (only sub-subclass identified to date) > 2.5.1.61  this ortholog

This ortholog is hydroxymethylbilane synthase.
KEGG ortholog K01749
Symbol: hemC, HMBS
EC: 2.5.1.61

## Genes in model organisms
  Homo sapiens (human): HMBS
  Mus musculus (house mouse): Hmbs
  Drosophila melanogaster (fruit fly): Hmbs
  Saccharomyces cerevisiae (budding yeast): HEM3
  Arabidopsis thaliana (thale cress): HEMC
  Escherichia coli K-12 MG1655: hemC
  Bacillus subtilis subsp. subtilis 168: hemC
  Rattus norvegicus (rat): Hmbs
  Danio rerio (zebrafish): hmbsb, hmbsa
  Schizosaccharomyces pombe (fission yeast): hem3
  Oryza sativa japonica (Japanese rice): HEMC
  Mycobacterium tuberculosis H37Rv: hemC
  Pseudomonas aeruginosa PAO1: hemC
  Synechocystis sp. PCC 6803: hemC

## Cross-references
  COG: COG0181
  GO: 0004418

## References
  Johansson P and Hederstedt L. Organization of genes for tetrapyrrole biosynthesis in gram--positive bacteria. Microbiology 145 ( Pt 3):529-38 (1999) doi:10.1099/13500872-145-3-529
  Thomas SD and Jordan PM. Nucleotide sequence of the hemC locus encoding porphobilinogen deaminase of Escherichia coli K12. Nucleic Acids Res 14:6215-26 (1986) PMID:3529035
  Quesada V et al. PORPHOBILINOGEN DEAMINASE deficiency alters vegetative and reproductive development and causes lesions in Arabidopsis. PLoS One 8:e53378 (2013) doi:10.1371/journal.pone.0053378
